Chlordecone
Oncorhynchus mykiss, Comparative Toxicogenomics Database, MeSH D007631

Chlordecone binds to protein:
- ESR1 (PMID 11162928)

Chlordecone results in increased expression of mRNA:
- ESR1 (PMID 8800639)

Interactions in context:
- afimoxifene inhibits the reaction [Chlordecone results in increased expression of ESR1 mRNA] (PMID 8800639)
- Chlordecone binds to and results in increased activity of ESR1 protein (PMID 9460653)
- ICI 164384 inhibits the reaction [Chlordecone results in increased expression of ESR1 mRNA] (PMID 8800639)
